R2-2OH-Straight-Chain-234-Sat-FA-CoA (cpd36550) in ModelSEED biochemistry

formula C25H37N7O18P3RS, charge -4; SMILES *CC[C@@H](O)C(=O)SCCNC(=O)CCNC(=O)[C@H](O)C(C)(C)COP(=O)([O-])OP(=O)([O-])OC[C@H]1O[C@@H](n2cnc3c(N)ncnc32)[C@H](O)[C@@H]1OP(=O)([O-])[O-]

Synonyms: a (2R)-2-hydroxyacyl-CoA; a (R)-2-hydroxy even numbered straight chain 2,3,4-saturated fatty acyl CoA

MetaCyc 2R-2-Hydroxyl-Acyl-CoAs, R2-2OH-Straight-Chain-234-Sat-FA-CoA

Formed in:
- ATP + CoA + 2R-HYDROXY-FATTY-ACIDS <=> PPi + AMP + R2-2OH-Straight-Chain-234-Sat-FA-CoA (rxn42869)
Consumed in:
- R2-2OH-Straight-Chain-234-Sat-FA-CoA <=> Formyl-CoA + Long-chain aldehyde (rxn44797)